# Serine/threonine-protein phosphatase with EF-hands 1 (gene PPEF1, UniProt O14829, HMDBP07951, locus Xp22); also called PP7, PPEF, PPEF-1, Protein phosphatase with EF calcium-binding domain, Serine/threonine-protein phosphatase 7

Organism: Homo sapiens
EC: 3.1.3.16
Location: Cytoplasmic
General function: Involved in calcium ion binding
Specific function: May have a role in the recovery or adaptation response of photoreceptors. May have a role in development.
Domains: Metallophos (PF00149), IQ (PF00612), efhand (PF00036), PPP5 (PF08321)

## Reactions
A phosphoprotein + Water = a protein + Phosphate (experimental data)

## Associated metabolites
Calcium; Fe2+; Magnesium; Manganese; Phosphate; Water

## Gene Ontology
Biological process: detection of stimulus involved in sensory perception; protein dephosphorylation
Function: cation binding; protein serine/threonine phosphatase activity; manganese ion binding; iron ion binding; phosphoprotein phosphatase activity; phosphoric ester hydrolase activity; ion binding; metal ion binding; hydrolase activity, acting on ester bonds; binding; catalytic activity; hydrolase activity; transition metal ion binding; calcium ion binding; phosphatase activity
Molecular function: protein serine/threonine phosphatase activity; manganese ion binding; iron ion binding; calcium ion binding
Process: response to stimulus; detection of stimulus involved in sensory perception; detection of stimulus

## References
PMID 14702039, PMID 15489334, PMID 15772651, PMID 14759258, PMID 9326663, PMID 9215685, PMID 9430683